Organism: Homo sapiens

Complexes listed under this subunit:
1. [this subunit] x5 [PDB; PDB:8spa]

Subunit: CPEB3